enabled by COM2 Scer
Organism: Saccharomyces cerevisiae S288C
Type: Gene Ontology causal activity model
Gene products: COM2

Activities:
1. DNA-binding transcription factor activity, enabled by COM2 [direct assay: PMID 24236068]
   part of: cellular response to sulfur dioxide [PMID 31799324]
2. DNA-binding transcription factor activity, enabled by COM2 [direct assay: PMID 24236068]
   part of: regulation of cellular response to stress [PMID 31799324]